Reaction: 3 methylbutanal (MNXM1091854) [side 1] = 3 methylbutanal (MNXM1091854) [side 2]
Mass and charge balanced. Transport between compartments.
Compounds:
- 3 methylbutanal (MNXM1091854; biggM:3mbal)

The same reaction in each source database:
- BiGG: 3 methylbutanal [extracellular] = 3 methylbutanal [cytosol]
- BiGG: 3 methylbutanal [model boundary] = 3 methylbutanal [extracellular]

Names: 3 methylbutanal transport; 3 methylbutanal exchange

Source identifiers: BiGG 3MBALt, BiGG EX_3mbal_e
MetaNetX MNXR156364
